# C->U-editing enzyme APOBEC3
KEGG ortholog K18750
Symbol: APOBEC3
EC: 3.5.4.-

Pathways
- Viral life cycle - HIV-1 (map03250)
- Human immunodeficiency virus 1 infection (map05170)

Functional classification
- KEGG Orthology (KO) > Brite Hierarchies > Protein families: genetic information processing > Messenger RNA biogenesis
- Messenger RNA biogenesis > Eukaryotic type > mRNA surveillance and transport factors > mRNA cycle factors > Common to processing body (P body) and stress granule

Genes in model organisms
- Homo sapiens (human): APOBEC3A_B, APOBEC3D, APOBEC3H, APOBEC3A, APOBEC3F, APOBEC3C, APOBEC3G, APOBEC3B
- Mus musculus (house mouse): Apobec3
- Rattus norvegicus (rat): Apobec3

References
- Wedekind JE et al. Messenger RNA editing in mammals: new members of the APOBEC family seeking roles in the family business. Trends Genet 19:207-16 (2003) doi:10.1016/S0168-9525(03)00054-4
- Gallois-Montbrun S et al. Antiviral protein APOBEC3G localizes to ribonucleoprotein complexes found in P bodies and stress granules. J Virol 81:2165-78 (2007) doi:10.1128/JVI.02287-06
- Madsen P et al. Psoriasis upregulated phorbolin-1 shares structural but not functional similarity to the mRNA-editing protein apobec-1. J Invest Dermatol 113:162-9 (1999) doi:10.1046/j.1523-1747.1999.00682.x
